EC 1.1.1.292: 1,5-anhydro-D-fructose reductase (1,5-anhydro-D-mannitol-forming) (BRENDA)
Reaction: 1,5-anhydro-D-mannitol + NADP+ = 1,5-Anhydro-D-fructose + NADPH + H+
Class: Oxidoreductases > Acting on the CH-OH group of donors > With NAD+ or NADP+ as acceptor
Synonyms: 1,5-anhydro-D-fructose reductase, 1,5-anhydro-D-fructose reductase (ambiguous), AF reductase, AFR, AKR1E1, More, NADPH dependent 1,5-anhydro-D-fructose reductase
MetaCyc pathways: 1,5-anhydrofructose degradation

Kuehn, A.; Yu, S.; Giffhorn, F. Catabolism of 1,5-anhydro-D-fructose in Sinorhizobium morelense S-30.7.5: discovery, characterization, and overexpression of a new 1,5-anhydro-D-fructose reductase and its application in sugar analysis and rare sugar synthesis (2006), Appl. Environ. Microbiol., 72, 1248-1257.
Organisms: Ensifer adhaerens, Ensifer adhaerens S-30.7.5
Protein: afr (Q2I8V6) (i.e. Ensifer adhaerens) [Ensifer adhaerens, Ensifer adhaerens S-30.7.5]
Substrates and products: 1,5-anhydro-D-fructose + NADPH + H+ <=> 1,5-anhydro-D-mannitol + NADP+ [Ensifer adhaerens, Ensifer adhaerens S-30.7.5]; 1,5-anhydro-D-glucitol + NADP+ -> ? (23% of the activity with 1,5-anhydro-D-mannitol) [Ensifer adhaerens, Ensifer adhaerens S-30.7.5]; 6-deoxy-D-glucosone + NADPH + H+ -> 6-deoxy-D-mannose + NADP+ (22% of the activity with 1,5-anhydro-D-fructose) [Ensifer adhaerens, Ensifer adhaerens S-30.7.5]; D-allosone + NADPH + H+ -> D-altrose + NADP+ (10% of the activity with 1,5-anhydro-D-fructose) [Ensifer adhaerens, Ensifer adhaerens S-30.7.5]; D-glucosone + NADPH + H+ -> D-mannose + NADP+ (22% of the activity with 1,5-anhydro-D-fructose) [Ensifer adhaerens, Ensifer adhaerens S-30.7.5]; D-xylosone + NADPH + H+ -> D-lyxose + NADP+ (17% of the activity with 1,5-anhydro-D-fructose) [Ensifer adhaerens]
Cofactors: NADP+ [Ensifer adhaerens]; NADPH (inactive towards NADH) [Ensifer adhaerens]
KM: 0.2 mM for NADPH (pH 6.5, 30°C) [Ensifer adhaerens]; 8.4 mM for 1,5-Anhydro-D-fructose (pH 6.5, 30°C) [Ensifer adhaerens]; 11 mM for D-glucosone (pH 6.5, 30°C) [Ensifer adhaerens]
kcat: 63.2 s-1 for D-glucosone (pH 6.5, 30°C) [Ensifer adhaerens]; 286.7 s-1 for 1,5-Anhydro-D-fructose (pH 6.5, 30°C) [Ensifer adhaerens]; 1300 s-1 for 1,5-Anhydro-D-fructose (pH 6.5, 30°C) [Ensifer adhaerens]
Specific activity: 288.9 µmol/min/mg (native enzyme) [Ensifer adhaerens]; 484 µmol/min/mg (recombinant enzyme expressed in Escherichia coli) [Ensifer adhaerens]
Subunits: monomer (1 * 40000, SDS-PAGE) [Ensifer adhaerens]; monomer (1 * 35100, MALDI-TOF-MS) [Ensifer adhaerens]
Molecular weight: 35100 Da (1 * 35100, MALDI-TOF-MS) [Ensifer adhaerens]; 38200 Da (gel filtration) [Ensifer adhaerens]; 40000 Da (1 * 40000, SDS-PAGE) [Ensifer adhaerens]
pH optimum: 6.5 [Ensifer adhaerens]
pH range: 5.2-8.8 (about 50% of maximal activity at pH 5.5 and at pH 8.8) [Ensifer adhaerens]
pI: 4.3 (isoelectric focusing) [Ensifer adhaerens]
Storage: -20°C or 0°C, 50 days, 50% loss of activity [Ensifer adhaerens]
Cloning: overexpression in Escherichia coli [Ensifer adhaerens]
Purification: native and recombinant enzyme [Ensifer adhaerens]
Names used: 1,5-anhydro-D-fructose reductase (ambiguous) [Ensifer adhaerens]; AFR [Ensifer adhaerens]

Dambe, T.R.; Kuehn, A.M.; Brossette, T.; Giffhorn, F.; Scheidig, A.J. Crystal structure of NADP(H)-dependent 1,5-anhydro-D-fructose reductase from Sinorhizobium morelense at 2.2 A resolution: construction of a NADH-accepting mutant and its application in rare sugar synthesis (2006), Biochemistry, 45, 10030-10042.
Organisms: Ensifer adhaerens
Protein: afr (Q2I8V6) (i.e. Ensifer adhaerens)
Substrates and products: 1,5-anhydro-D-fructose + NADH + H+ <=> 1,5-anhydro-D-mannitol + NAD+; 1,5-anhydro-D-fructose + NADPH + H+ -> 1,5-anhydro-D-mannitol + NADP+
Cofactors: NADH (wild-type enzyme and mutant enzymes S10G, S33D, K94G, D176A, H180A and G206I shows no activity with NADH. Mutant enzymes A13G, S10G/A13G and S33D/A13G are active with NADH); NADPH (the N-terminal domain displays a Rossman fold and contains the cofactor binding site. The intact crystals contain the oxidized cofactor NADP+)
KM: 0.02 mM for NADPH (pH 6.5, mutant enzyme A13G); 0.06 mM for NADPH (pH 6.5 recombinant wild-type enzyme); 0.06 mM for NADPH (pH 6.5, mutant enzyme G206I); 0.1 mM for NADPH (pH 6.5, native wild-type enzyme); 0.2 mM for NADPH (pH 6.5, mutant enzyme K94G); 0.27 mM for NADPH (pH 6.5, mutant enzyme S10G); 0.38 mM for NADPH (pH 6.5, mutant enzyme S10G/A13G); 1 mM for NADPH (pH 6.5, mutant enzyme S33D/A13G); 1.1 mM for NADH (pH 6.5, mutant enzyme A13G); 1.1 mM for NADH (pH 6.5, mutant enzyme S33D/A13G); 1.1 mM for NADH (mutant enzyme A13G/S33D, at pH 6.5 and 30°C); 1.2 mM for NADH (pH 6.5, mutant enzyme S10G/A13G); 1.2 mM for NADH (mutant enzyme A13G/S10G, at pH 6.5 and 30°C); 3.2 mM for 1,5-Anhydro-D-fructose (pH 6.5, mutant enzyme S33D/A13G, cofactor: NADH); 3.5 mM for 1,5-Anhydro-D-fructose (pH 6.5, mutant enzyme S10G, cofactor: NADPH); 6.4 mM for 1,5-Anhydro-D-fructose (pH 6.5 recombinant wild-type enzyme, cofactor: NADPH); 7.1 mM for 1,5-Anhydro-D-fructose (pH 6.5, mutant enzyme S10G/A13G, cofactor: NADPH); 8.3 mM for 1,5-Anhydro-D-fructose (pH 6.5, mutant enzyme G206I, cofactor: NADPH); 8.3 mM for 1,5-Anhydro-D-fructose (pH 6.5, native wild-type enzyme, cofactor: NADPH); 8.5 mM for 1,5-Anhydro-D-fructose (pH 6.5, mutant enzyme A13G, cofactor: NADPH); 8.9 mM for 1,5-Anhydro-D-fructose (pH 8.0, mutant enzyme H180A, cofactor: NADPH); 11.1 mM for 1,5-Anhydro-D-fructose (pH 6.5, mutant enzyme A13G, cofactor: NADH); 20.2 mM for 1,5-Anhydro-D-fructose (pH 6.5, mutant enzyme S33D/A13G, cofactor: NADPH); 22.5 mM for 1,5-Anhydro-D-fructose (pH 6.5, mutant enzyme K94G, cofactor: NADPH); 39 mM for 1,5-Anhydro-D-fructose (pH 6.5, mutant enzyme S10G/A13G, cofactor: NADH); 49 mM for 1,5-Anhydro-D-fructose (pH 7.5, mutant enzyme D176A, cofactor: NADPH)
kcat: 1.3 s-1 for 1,5-Anhydro-D-fructose (pH 7.5, mutant enzyme D176A, cofactor: NADPH); 3.7 s-1 for 1,5-Anhydro-D-fructose (pH 8.0, mutant enzyme H180A, cofactor: NADPH); 4.2 s-1 for 1,5-Anhydro-D-fructose (pH 6.5, mutant enzyme K94G, cofactor: NADPH); 5.5 s-1 for 1,5-Anhydro-D-fructose (pH 6.5, mutant enzyme S10G/A13G, cofactor: NADH); 6.3 s-1 for 1,5-Anhydro-D-fructose (pH 6.5, mutant enzyme S33D/A13G, cofactor: NADPH); 12.4 s-1 for 1,5-Anhydro-D-fructose (pH 6.5, mutant enzyme A13G, cofactor: NADH); 13.5 s-1 for 1,5-Anhydro-D-fructose (pH 6.5, mutant enzyme S33D/A13G, cofactor: NADH); 119 s-1 for 1,5-Anhydro-D-fructose (pH 6.5, mutant enzyme S10G, cofactor: NADPH); 145 s-1 for 1,5-Anhydro-D-fructose (pH 6.5 recombinant wild-type enzyme, cofactor: NADPH); 156 s-1 for 1,5-Anhydro-D-fructose (pH 6.5, mutant enzyme G206I, cofactor: NADPH); 216 s-1 for 1,5-Anhydro-D-fructose (pH 6.5, native wild-type enzyme, cofactor: NADPH); 369 s-1 for 1,5-Anhydro-D-fructose (pH 6.5, mutant enzyme S10G/A13G, cofactor: NADPH); 405 s-1 for 1,5-Anhydro-D-fructose (pH 6.5, mutant enzyme A13G, cofactor: NADPH)
Variants: A13G (kcat/Km for reaction with 1,5-anhydro-D-fructose and NADPH is 1.8fold higher than wild type value. Mutant enzyme shows activity with NADH as cofactor); G206I (kcat/Km for reaction with 1,5-anhydro-D-fructose and NADPH is 1.4fold lower than wild type value); H180A (kcat/Km for reaction with 1,5-anhydro-D-fructose and NADPH is 61.9fold lower than wild type value); K94G (kcat/Km for reaction with 1,5-anhydro-D-fructose and NADPH is 137fold lower than wild type value); S10G (kcat/Km for reaction with 1,5-anhydro-D-fructose and NADPH is 1.3fold higher than wild type value); S10G/A13G (kcat/Km for reaction with 1,5-anhydro-D-fructose and NADPH is 2fold higher than wild type value. Mutant enzyme shows activity with NADH as cofactor); S176A (kcat/Km for reaction with 1,5-anhydro-D-fructose and NADPH is 1001fold lower than wild type value); S33D (no activity); S33D/A13G (kcat/Km for reaction with 1,5-anhydro-D-fructose and NADPH is 84fold lower than wild type value. Mutant enzyme shows activity with NADH as cofactor)
Crystal structure: hanging drop vapor diffusion method, enzyme crystallized in complex with the cofactor NADP(H) and its structure is determined to 2.2 A resolution using selenomethionine single-wavelength anomalous dispersion
Cloning: expression in Escherichia coli
Names used: 1,5-anhydro-D-fructose reductase

Sakuma, M.; Kubota, S. Mouse AKR1E1 is an ortholog of pig liver NADPH dependent 1,5-anhydro-D-fructose reductase (2008), Biosci. Biotechnol. Biochem., 72, 872-876.
Organisms: Mus musculus, Mus musculus C57/BL6J
Protein: Akr1e2 (Q9DCT1) (C57BL/6J mice) [Mus musculus, Mus musculus C57/BL6J]
Natural substrates and products: 1,5-anhydro-D-mannitol + NADP+ <=> 1,5-anhydro-D-fructose + NADPH [Mus musculus, Mus musculus C57/BL6J]
Substrates and products: 1,5-anhydro-D-mannitol + NADP+ <=> 1,5-anhydro-D-fructose + NADPH (1,5-anhydro-D-fructose is the preferred substrate for the reductase reaction) [Mus musculus, Mus musculus C57/BL6J]; 9,10-phenanthrenequinone + NADPH -> ? + NADP+ [Mus musculus, Mus musculus C57/BL6J]; butane-2,3-dione + NADPH -> acetoin + NADP+ [Mus musculus, Mus musculus C57/BL6J]; D-glucose, D-fructose, glucuronic acid, DL-glyceraldehyde, formaldehyde, and acetone are poor substrates, substrate specificity of the recombinant enzyme, overview [Mus musculus, Mus musculus C57/BL6J]
KM: 1.02 mM for 1,5-Anhydro-D-fructose (pH 7.0, 37°C, recombinant enzyme) [Mus musculus]
kcat: 9.3 s-1 for 1,5-Anhydro-D-fructose (pH 7.0, 37°C, recombinant enzyme) [Mus musculus]
pH optimum: 7 (assay at, reverse reaction) [Mus musculus]
Temperature optimum: 37 °C (assay at) [Mus musculus]
Cloning: AKR1E1 gene, cloning from liver RNA, DNA and amino acid sequence determination, analysis, and comparison, expression in Escherichia coli strain BL21 (DE3) [Mus musculus]
Purification: recombinant enzyme 17.6fold from Escherichia coli strain BL21 (DE3) by anion exchange and adsorption chromatography [Mus musculus]
Names used: AF reductase [Mus musculus]; AKR1E1 [Mus musculus]; the enzyme is a member of the aldo-keto reductase family 1 [Mus musculus]; NADPH dependent 1,5-anhydro-D-fructose reductase [Mus musculus]

Schu, M.; Faust, A.; Stosik, B.; Kohring, G.W.; Giffhorn, F.; Scheidig, A.J. The structure of substrate-free 1,5-anhydro-D-fructose reductase from Sinorhizobium meliloti 1021 reveals an open enzyme conformation (2013), Acta Crystallogr. Sect. F, 69, 844-849.
Organisms: Sinorhizobium meliloti
Protein: afr (Q92KZ3)
Crystal structure: in complex with NADP(H), to 1.93 A resolution. The structure displays an empty substrate-binding, showing an open conformation of the enzyme state shortly after the release of product, presumably with bound oxidized cofactor NADP+. Amino-acid residues Lys94, His151, Trp162, Arg163, Asp176 and His180 are involved in substrate binding, catalysis or product release. The side chain of Lys94 may function as a molecular switch
Cloning: expresssion in Escherichia coli

Nasher, F.; Foerster, S.; Yildirim, E.; Grandgirard, D.; Leib, S.; Heller, M.; Hathaway, L. Foreign peptide triggers boost in pneumococcal metabolism and growth (2018), BMC Microbiol., 18, 23 .
Organisms: Streptococcus pneumoniae
Protein: A0A064C3N0 (110.58 A0A064C3N0)
Natural substrates and products: 1,5-anhydro-D-fructose + NADPH + H+ <=> 1,5-anhydro-D-mannitol + NADP+; 1,5-anhydro-D-fructose + NADPH + H+; comment, then products: 110.58 1,5-anhydro-D-mannitol + NADP+
Substrates and products: 1,5-anhydro-D-fructose + NADPH + H+ <=> 1,5-anhydro-D-mannitol + NADP+; 1,5-anhydro-D-fructose + NADPH + H+ <=> 110.58 1,5-anhydro-D-mannitol + NADP+
Cofactors: NADP+; NADPH
Activators (+): peptide FPPQSV is absolutely required for induction of the enzyme via AliB-like ORF 2, no activity without the peptide
Function: physiological function nonencapsulated Streptococcus pneumoniae bacteria are successful colonizers of the human nasopharynx and often possess genes aliB-like ORF 1 and 2 in place of capsule genes. AliB-like ORF 2 binds peptide FPPQSV, found in Prevotella species, resulting in enhanced colonization. 1,5-anhydro-D-fructose reductase is a metabolic enzyme of an alternative starch and glycogen degrading pathway found in many organisms, in both transcriptomic and proteomic data. The peptide increases expression of genes involved in release of host carbohydrates, carbohydrate uptake and carbohydrate metabolism. AliB-like ORF 2 confers an advantage in colonization by enhancing carbohydrate metabolism resulting in a boost in growth. This may explain the widespread presence of aliB-like ORF 2 in the nonencapsulated pneumococcal population in the human nasopharynx. Peptide FPPQSV is absolutely required for induction of enzyme 1,5-anhydro-D-fructose reductase (AFR) via AliB-like ORF 2, no activity without the peptide Streptococcus pneumoniae
Expression: peptide FPPQSV induces the expression of 1,5-anhydro-D-fructose (AF). The peptide is found in Prevotella species, resulting in enhanced colonization, proteomic analysis is performed by LC-MS/MS on wild-type strain 110.58 and mutant DELTAORF 2 in the presence and absence of AliB-like ORF 2 peptide ligand FPPQSV (up-regulated)
Temperature optimum: 25 assay at
Cloning: gene afr, quantitative real-time RT-PCR enzyme expression analysis
Names used: AFR
pH Optimum: 7 assay at